Ortholog: anaerobic dimethyl sulfoxide reductase subunit A
KEGG ortholog K07306
Symbol: dmsA
EC: 1.8.5.3

## Reactions catalysed
  Dimethyl sulfide + Menaquinone + H2O <=> Dimethyl sulfoxide + Menaquinol (R09501)

## Pathways
  Sulfur metabolism (map00920)
  Metabolic pathways (map01100)
  Microbial metabolism in diverse environments (map01120)

## Functional classification
  KEGG Orthology (KO) > Brite Hierarchies > Protein families: signaling and cellular processes > Transporters
  Enzymes > 1. Oxidoreductases > 1.8  Acting on a sulfur group of donors > 1.8.5  With a quinone or similar compound as acceptor > 1.8.5.3  respiratory dimethylsulfoxide reductase
  Transporters > Other transporters > Transmembrane electron carriers

## Genes in model organisms
  Escherichia coli K-12 MG1655: dmsA

## Cross-references
  COG: COG0243
  TC: 5.A.3.3.2 5.A.3.3.3

## References
  Rothery RA et al. Interactions between the molybdenum cofactor and iron-sulfur clusters of Escherichia coli dimethylsulfoxide reductase. J Biol Chem 274:13002-9 (1999) doi:10.1074/jbc.274.19.13002
  Muller JA and DasSarma S. Genomic analysis of anaerobic respiration in the archaeon Halobacterium sp. strain NRC-1: dimethyl sulfoxide and trimethylamine N-oxide as terminal electron  acceptors. J Bacteriol 187:1659-67 (2005) doi:10.1128/JB.187.5.1659-1667.2005
